Heme O biosynthesis in Rickettsia massiliae (strain Mtu5)

Class: Porphyrin-containing compound metabolism

Sub-pathway: heme O from protoheme
Step 1 of 1: Protoheme IX farnesyltransferase, gene ctaB (RMA_0485), UniProt A8F1B6, EC 2.5.1.141
  heme b + (2E,6E)-farnesyl diphosphate + H2O = Fe(II)-heme o + diphosphate [RHEA:28070]
  Location: Cell inner membrane; Multi-pass membrane protein
  Evidence for the pathway: by sequence model
